Reaction: (6R)-5,10-methylene-5,6,7,8-tetrahydrofolate + dUMP = dTMP + 7,8-dihydrofolate
Mass and charge balanced.

The same reaction in each source database:
- BiGG: 7,8-Dihydrofolate + DTMP C10H13N2O8P = DUMP C9H11N2O8P + 5,10-Methylenetetrahydrofolate
- KEGG: dUMP + 5,10-Methylenetetrahydrofolate <=> Dihydrofolate + dTMP
- Rhea: dUMP + (6R)-5,10-methylene-5,6,7,8-tetrahydrofolate = 7,8-dihydrofolate + dTMP
- SABIO-RK: 5,10-Methylenetetrahydrofolate + dUMP = dTMP + Dihydrofolate
- ModelSEED: 5-10-Methylenetetrahydrofolate + dUMP = dTMP + Dihydrofolate
- VMH: 5,10-Methylenetetrahydrofolate + dUMP => 7,8-Dihydrofolate + dTMP

Names: Thymidylate synthase; 5,10-methylenetetrahydrofolate:dUMP C-methyltransferase; 5,10-Methylenetetrahydrofolate:dUMP C-methyltransferase; R02101; TMP synthetase; dTMP synthase; methylenetetrahydrofolate:dUMP C-methyltransferase; thymidylate synthase; thymidylate synthetase; THYMIDYLATESYN-RXN.d; THYMIDYLATESYN-RXN.m
EC numbers: 2.1.1.45 (thymidylate synthase)
Source identifiers: BiGG TMDS, KEGG R02101, Rhea 12104, SABIO-RK 88, ModelSEED rxn01520, ModelSEED rxn29013, ModelSEED rxn32556, VMH TMDS
MetaNetX MNXR188916
